Reaction: beta-D-fructose 1-phosphate + H2O = beta-D-fructose + phosphate
Mass and charge balanced.

The same reaction in each source database:
- BiGG: D-Fructose + Phosphate = D-Fructose 1-phosphate + H2O H2O
- MetaCyc: beta-D-fructofuranose 1-phosphate + H2O => beta-D-fructofuranose + phosphate
- SABIO-RK: H2O + Fructose 1-phosphate = Phosphate + Fructose
- ModelSEED: H2O + D-fructose-1-phosphate = Phosphate + beta-D-Fructose

Names: D-fructose 1-phosphate phosphatase; RXN0-5186.c.metaexp.BETA-D-FRUCTOSE; fructose-bisphosphatase; sugar-phosphatase
EC numbers: 3.1.3; 3.1.3.-; 3.1.3.11 (fructose-bisphosphatase); 3.1.3.23 (sugar-phosphatase)
Source identifiers: BiGG F1PP, MetaCyc RXN0-5186, SABIO-RK 9960, ModelSEED rxn37439
MetaNetX MNXR150328
